MNXR201839: reaction in the MetaNetX namespace

Reaction: luteolin + S-adenosyl-L-methionine = S-adenosyl-L-homocysteine + H(+) + luteolin 7-methyl ether
Mass and charge balanced.
Compounds:
- luteolin (MNXM1086; chebi:57545), C15H9O6, charge -1, SMILES O=C1C=C(C2=CC(O)=C(O)C=C2)OC2=CC([O-])=CC(O)=C12
- S-adenosyl-L-methionine (MNXM1363767; chebi:59789), C15H23N6O5S, charge 1, SMILES C[S+](CC[C@H]([NH3+])C(=O)[O-])C[C@H]1O[C@@H](N2C=NC3=C2N=CN=C3N)[C@H](O)[C@@H]1O
- S-adenosyl-L-homocysteine (MNXM1102167; chebi:57856), C14H20N6O5S, charge 0, SMILES NC1=NC=NC2=C1N=CN2[C@@H]1O[C@H](CSCC[C@H]([NH3+])C(=O)[O-])[C@@H](O)[C@H]1O
- H(+) (MNXM1; mnx:PROTON), H, charge 1, SMILES [H+]
- luteolin 7-methyl ether (MNXM60646; chebi:192705), C16H11O6, charge -1, SMILES COC1=CC2=C(C(=O)C=C(C3=CC(O)=C(O)C=C3)O2)C([O-])=C1

The same reaction in each source database:
- Rhea 73075: luteolin + S-adenosyl-L-methionine = luteolin 7-methyl ether + S-adenosyl-L-homocysteine + H(+)
